Relations of Homo sapiens NR4A1AS in Comparative Toxicogenomics Database, through Pathway Commons
Pathway Commons computed the links between genes from records about chemicals. Many just mean that two genes share a chemical or a treatment in the cited papers.

NR4A1AS controls expression of NR4A1 [PMID 33656867].
NR4A1AS is affected by ozone [PMID 33656867].